Relations of Homo sapiens GNGT2 in PANTHER, through Pathway Commons
Pathway Commons derived these pairs by rule from the database's reactions. Any PMIDs belong to those reactions, and may not test the pair.

GNGT2 catalyses a step that precedes the step catalysed by INPP5A [PMID 1374290, 1376928, 1599430, 1705565, 1718960, 2011584 and 10 more]; INPPL1 [PMID 1374684, 1381348, 2466336, 2833705, 7543144, 7624799 and 125 more].